Pathway figure: Intracellular Nucleic Acid Detection in Autoimmunity
Paper: Intracellular Nucleic Acid Detection in Autoimmunity. John T. Crowl, et al. Annu Rev Immunol. 2017 Apr 26;35:313-336. PMC6435037, Figure 3:
Automatic matches of the figure's words to Homo sapiens gene names (unchecked): IFNA1, IFIH1, CGAS

Caption: A: In individuals with a sensitized cGAS-STING pathway, the enhanced response to DNA viruses might predispose to autoimmunity, but the normal response to infection with picornavirus, an RNA virus, might not. Conversely, individuals with a sensitized MDA5 pathway may be triggered by picornavirus infection, not DNA virus infection. B: In individuals with a sensitized MDA5 pathway, an infection that causes systemic type I IFN production may increase the abundance of MDA5 within cells, leading to autoreactivity against endogenous ligands.
